Automatic matches of the figure's words to Homo sapiens gene names (unchecked): TOP2A, ATR, ATM, BCL2, PARP1, BAX

Caption: Schematic diagram for the functional mechanism of the abietic acid anti-tumor. On entering the lung cancer cells, abietic acid downregulates TOP2A to induce DNA damage, and further induces apoptosis through the intrinsic mitochondrial apoptotic pathway
Paper: Abietic Acid Induces DNA Damage and Cell Apoptosis in Lung Cancer Cells Through Targeting TOP2A. Zhiyu Zhu, et al. Biomolecules. 2025 Nov;15(11). PMC12650274, F8
Pathway figure: Schematic diagram for the functional mechanism of the abietic acid anti-tumor
